IL10RB: pathway-derived functional interactions
Reactome functional interaction network. Organism: Homo sapiens.

IL10RB is functionally linked, without direction, to [same complex, shared input] IFNL1, IFNL2, IFNL3, IFNLR1, IL10, IL10RA, IL20RA, IL22, IL22RA1, IL26, JAK1, PTPN11, STAT1, STAT2, STAT3, STAT4, TYK2.
IL10RB is functionally linked, without direction, to [same complex] JAK2.